Reaction: Phosphatidylinositol(18:2(9Z,12Z)/16:1(9Z)) (MNXM1093618) + ATP (MNXM3) = 1-Phosphatidyl-1D-myo-inositol 3-phosphate(18:2(9Z,12Z)/16:1(9Z)) (MNXM1093638) + ADP (MNXM40333)
Not balanced or not checked.
Compounds:
- Phosphatidylinositol(18:2(9Z,12Z)/16:1(9Z)) (MNXM1093618; biggM:pail182n61619Z)
- ATP (MNXM3; chebi:30616), C10H12N5O13P3, charge -4, SMILES NC1=NC=NC2=C1N=CN2[C@@H]1O[C@H](COP(=O)([O-])OP(=O)([O-])OP(=O)([O-])[O-])[C@@H](O)[C@H]1O
- 1-Phosphatidyl-1D-myo-inositol 3-phosphate(18:2(9Z,12Z)/16:1(9Z)) (MNXM1093638; biggM:pail3p182n61619Z)
- ADP (MNXM40333; chebi:456216), C10H12N5O10P2, charge -3, SMILES NC1=NC=NC2=C1N=CN2[C@@H]1O[C@H](COP(=O)([O-])OP(=O)([O-])[O-])[C@@H](O)[C@H]1O

The same reaction in each source database:
- BiGG: ADP C10H12N5O10P2 + H+ + 1-Phosphatidyl-1D-myo-inositol 3-phosphate(18:2(9Z,12Z)/16:1(9Z)) = ATP C10H12N5O13P3 + Phosphatidylinositol(18:2(9Z,12Z)/16:1(9Z))

Names: Phosphatidylinositol 3-kinase (18:2(9Z,12Z)/16:1(9Z))

Source identifiers: BiGG PIP3K_LNA_HDE_c
MetaNetX MNXR160762
